Organism: Homo sapiens
Source: DisGeNet, disease

Members (2):
UBA1, ZC4H2

Category: Arthrogryposis multiplex congenita, distal, X-linked